Organism: Pseudomonas aeruginosa PAO1
Location: Cytoplasmic Membrane
General function: transport, ion transport
Specific function: transporter activity, drug transmembrane transporter activity

Gene Ontology:
Component: membrane
Function: transporter activity; drug transmembrane transporter activity
Process: transport; ion transport

Protein: Resistance-Nodulation-Cell Division (RND) multidrug efflux transporter MexW probable RND efflux transporter (mexW, PA4375)